# C9ORF72 mutation
KEGG variant 203228v1, Homo sapiens
Type: Loss of function
Gene: C9orf72  guanine nucleotide exchange factor C9orf72 isoform a

Variations:
mutations; OmimVar: 614260

Networks:
Amyotrophic lateral sclerosis (nt06464)
Pathways of neurodegeneration (nt06466)
Autophagy (nt06532)

Diseases:
Amyotrophic lateral sclerosis (ALS) (H00058)
Frontotemporal dementia and amyotrophic lateral sclerosis (H02342)

References:
DeJesus-Hernandez M et al. Expanded GGGGCC hexanucleotide repeat in noncoding region of C9ORF72 causes chromosome 9p-linked FTD and ALS. Neuron 72:245-56 (2011) doi:10.1016/j.neuron.2011.09.011
Renton AE et al. A hexanucleotide repeat expansion in C9ORF72 is the cause of chromosome 9p21-linked ALS-FTD. Neuron 72:257-68 (2011) doi:10.1016/j.neuron.2011.09.010
Mori K et al. The C9orf72 GGGGCC repeat is translated into aggregating dipeptide-repeat proteins in FTLD/ALS. Science 339:1335-8 (2013) doi:10.1126/science.1232927
